malic acid
Macaca fascicularis, Comparative Toxicogenomics Database, MeSH C030298

Effects on cell and tissue processes:
- [Moxifloxacin inhibits the reaction [[Sodium Lactate co-treated with Pyruvates] results in increased gluconeogenesis]] which results in decreased abundance of malic acid, in Hepatocytes, Cells, Cultured (PMID 32004540)
